Enzyme: 1-alkylglycerophosphocholine O-acyltransferase
EC 2.3.1.63
Class: Transferases > Acyltransferases > Transferring groups other than aminoacyl groups
Systematic name: acyl-CoA:1-alkyl-sn-glycero-3-phosphocholine O-acyltransferase

[Reaction]
- acyl-CoA + 1-alkyl-sn-glycero-3-phosphocholine = CoA + 2-acyl-1-alkyl-sn-glycero-3-phosphocholine

[Reactions in KEGG]
- Acyl-CoA + 1-Organyl-2-lyso-sn-glycero-3-phosphocholine <=> CoA + 1-Radyl-2-acyl-sn-glycero-3-phosphocholine (R03438)

[Substrates]
- acyl-CoA; 1-alkyl-sn-glycero-3-phosphocholine

[Products]
- CoA; 2-acyl-1-alkyl-sn-glycero-3-phosphocholine

[Pathways]
- Ether lipid metabolism (map00565)
- Metabolic pathways (map01100)

[Comment]
- May be identical with EC 2.3.1.23 1-acylglycerophosphocholine O-acyltransferase.

[History]
- EC 2.3.1.63 created 1978

[References]
- Waku K and Nakazawa Y. Acyltransferase activity to 1-O-alkyl-glycero-3-phosphorylcholine in sarcoplasmic reticulum. J Biochem (Tokyo) 68:459-66 (1970) PMID:5488773
- Waku K and Nakazawa Y. Acyltransferae activity to 1-acyl-, 1-O-alkenyl-, and 1-O-alkyl-glycero-3-phosphorylcholine in Ehrlich ascites tumor cells. J Biochem (Tokyo) 72:495-7 (1972) PMID:4644313
